# References for The Lipoprotein E (LPOE) Family (TC 9.B.458)

Krimbou, L., M. Denis, B. Haidar, M. Carrier, M. Marcil, and J. Genest, Jr. (2004). Molecular interactions between apoE and ABCA1: impact on apoE lipidation. J Lipid Res 45: 839-848.
Verghese, P.B., J.M. Castellano, K. Garai, Y. Wang, H. Jiang, A. Shah, G. Bu, C. Frieden, and D.M. Holtzman. (2013). ApoE influences amyloid-β (Aβ) clearance despite minimal apoE/Aβ association in physiological conditions. Proc. Natl. Acad. Sci. USA 110: E1807-1816.